Acylglycerone phosphate (cpd12300) in ModelSEED biochemistry

formula C4H4O7PR, charge -2, mass 197.0; SMILES *C(=O)OCC(=O)COP(=O)([O-])[O-]

Synonyms: 1-Acyl-glycerone 3-phosphate; 1-acylglycerone 3-phosphate dianion; Dihydroxyacetone phosphate acyl ester; a 1-acylglycerone 3-phosphate

KEGG C03372; ChEBI 57534

Formed in:
- Glycerone-phosphate + Acyl-CoA <=> CoA + Acylglycerone phosphate (rxn05919, EC 2.3.1.42)
- NADP + 1-Acyl-sn-glycerol 3-phosphate <=> NADPH + 2 H+ + Acylglycerone phosphate (rxn06233, EC 1.1.1.101)
- Glycerone-phosphate + an acyl-CoA <=> CoA + Acylglycerone phosphate (rxn49157)
- Carboxylic acid + Palmitoylglycerone phosphate <=> H+ + Palmitate + Acylglycerone phosphate (rxn51237)
Consumed in:
- Long-chain alcohol + Acylglycerone phosphate <=> Long-chain acid anion + O-Alkylglycerone phosphate (rxn06644, EC 2.5.1.26)
- NADP + 4 H+ + Acylglycerone phosphate <=> NADPH + 1-Acyl-sn-glycerol 3-phosphate (rxn12866)
- Alcohol + Acylglycerone phosphate <=> Carboxylic acid + O-Alkylglycerone phosphate (rxn50476)
- Hexadecanol + Acylglycerone phosphate <=> Carboxylic acid + 1-O-hexadecylglycerone 3-phosphate (rxn51282)